This figure summarizes the regulatory core of ferroptosis, approximately divided into three axes
Ferroptosis in Liver Diseases: An Overview. Martina Maria Capelletti, et al. Int J Mol Sci. 2020 Jul;21(14):4908. PMC7404091, F1

This figure summarizes the regulatory core of ferroptosis, approximately divided into three axes. The first axis is represented in the middle. It includes the GSH/GPX4, sulfur transfer and p53 pathways. The second axis (right part of theF) consists of the iron metabolism pathway, including IREB2 related to ferritin metabolism, the regulation of ATG5-ATG7-NCOA4 pathway and the p62-Keap1-Nrf2 regulatory pathway. These elements can influence the concentration of intracellular iron, mandatory for the development of ferroptosis. On the left, the third axis implies that lipid metabolism p53-spermidine/spermine N1-acetyltransferase 1 (SAT1)-ALOX15, ACSL4, LPCAT3, etc. impact on fatty acids regulation and ferroptosis []. Finally, mitochondria are also involved, since VDACs (voltage-dependent anion channels) are inhibited by erastin. In parallel, the independent pathway ferroptosis suppressor protein 1-coenzyme Q10 (FSP-1-CoQ10) acts with GSH/GPX4 to contrast lipid peroxidation [].

Possible Homo sapiens genes, matched automatically to the figure's text: GPX4, KEAP1, SAT1, ALOX15, ASCL4, LPCAT3, TF, NCOA4, ATG7, ATG5
